D-tagatose 6-phosphate degradation in Staphylococcus aureus (strain COL)

Class: Carbohydrate metabolism

Sub-pathway: D-glyceraldehyde 3-phosphate and glycerone phosphate from D-tagatose 6-phosphate
Step 1 of 2: Tagatose-6-phosphate kinase, gene lacC (SACOL2184), UniProt Q5HE12, EC 2.7.1.144
  D-tagatofuranose 6-phosphate + ATP = D-tagatofuranose 1,6-bisphosphate + ADP + H(+) [RHEA:12420]
  Evidence for the pathway: by sequence model
Step 2 of 2: Tagatose 1,6-diphosphate aldolase, gene lacD (SACOL2183), UniProt Q5HE13, EC 4.1.2.40
  D-tagatofuranose 1,6-bisphosphate = D-glyceraldehyde 3-phosphate + dihydroxyacetone phosphate [RHEA:22948]
  Evidence for the pathway: by sequence model
